Caption: 13α- and 10β-hydroxylase
Paper: The Early Stages of Taxol Biosynthesis: An Interim Report on the Synthesis and Identification of Early Pathway Metabolites. Jennifer Guerra-Bubb, et al. Nat Prod Rep. ;29(6):683-696. PMC3373433, S17
Pathway figure: 13Alpha- and 10Beta-hydroxylase
